small Cajal body-specific RNA 12
KEGG ortholog K27157
Symbol: SCARNA12, U89

## Functional classification
  KEGG Orthology (KO) > Brite Hierarchies > Protein families: genetic information processing > Spliceosome
  KEGG Orthology (KO) > Brite Hierarchies > RNA family > Non-coding RNAs
  Spliceosome > Splicing related RNAs
  Non-coding RNAs > Other eukaryotic RNA > Small Cajal body-specific RNA

## Genes in model organisms
  Homo sapiens (human): SCARNA12
  Mus musculus (house mouse): Gm23547
  Rattus norvegicus (rat): 120101375, Scarna12

## References
  Darzacq X et al. Cajal body-specific small nuclear RNAs: a novel class of 2'-O-methylation and pseudouridylation guide RNAs. EMBO J 21:2746-56 (2002) PMID:12032087
